Data on one enzyme class from the literature (BRENDA) (part 1 of 5)

Stoffel, W.; LeKim, D.; Sticht, G. Biosynthesis of dihydrosphingosine in vitro (1968), Hoppe-Seyler's Z. Physiol. Chem., 349, 664-670.
Organisms: Rattus norvegicus, Wickerhamomyces ciferrii
Natural substrates and products: palmitoyl-CoA + L-serine => CoA + 3-dehydro-D-sphinganine + CO2 [Rattus norvegicus, Wickerhamomyces ciferrii]
Substrates and products: palmitoyl-CoA + L-serine => CoA + 3-dehydro-D-sphinganine + CO2 (product: i.e. 2-amino-1-hydroxyoctadecane-3-one, i.e. 3-oxo-dihydroxysphingosine) [Rattus norvegicus, Wickerhamomyces ciferrii]
Localisation: endoplasmic reticulum [Wickerhamomyces ciferrii]; microsome [Rattus norvegicus, Wickerhamomyces ciferrii]
Source tissue: liver [Rattus norvegicus]

Merrill, A.H.; Wang, E. Enzymes of ceramide biosynthesis (1992), Methods Enzymol., 209, 427-437.
Organisms: Prevotella melaninogenica, Rattus norvegicus, Saccharomyces cerevisiae
Natural substrates and products: palmitoyl-CoA + L-serine => CoA + 3-dehydro-D-sphinganine + CO2 (initial step of de novo ceramide biosynthesis) [Rattus norvegicus, Saccharomyces cerevisiae, Prevotella melaninogenica]
Substrates and products: palmitoyl-CoA + L-serine => CoA + 3-dehydro-D-sphinganine + CO2 [Saccharomyces cerevisiae, Prevotella melaninogenica]; palmitoyl-CoA + L-serine => CoA + 3-dehydro-D-sphinganine + CO2 (palmitoyl-CoA is the preferred substrate) [Rattus norvegicus]; palmitoyl-CoA + L-serine => CoA + 3-dehydro-D-sphinganine + CO2 (no other amino acids can substitute for serine) [Rattus norvegicus]
Cofactors: pyridoxal 5'-phosphate (required for activity) [Saccharomyces cerevisiae]; pyridoxal 5'-phosphate (pyridoxal 5'-phosphate can be resolved from the enzyme by dialysis) [Rattus norvegicus]
Inhibitors (-): beta-Haloalanines [Rattus norvegicus]; L-Cycloserine [Rattus norvegicus, Saccharomyces cerevisiae]
KM: 0.1-1 mM for L-serine [Rattus norvegicus]
Specific activity: assay method [Rattus norvegicus]
Localisation: microsome [Rattus norvegicus, Saccharomyces cerevisiae]
Temperature optimum: 37 °C (assay at) [Rattus norvegicus, Saccharomyces cerevisiae]

Brady, R.N.; Di Mari, S.J.; Snell, E.E. Biosynthesis of sphingolipid bases. 3. Isolation and characterization of ketonic intermediates in the synthesis of sphingosine and dihydrosphingosine by cell-free extracts of Hansenula ciferri (1969), J. Biol. Chem., 244, 491-496.
Organisms: Wickerhamomyces ciferrii
Reaction and mechanism: palmitoyl-CoA + L-serine = CoA + 3-dehydro-D-sphinganine + CO2 (mechanism)
Natural substrates and products: palmitoyl-CoA + L-serine => CoA + 3-dehydro-D-sphinganine + CO2 (first step of biosynthesis of sphingolipid bases)
Substrates and products: palmitoyl-CoA + L-serine => CoA + 3-dehydro-D-sphinganine + CO2
Localisation: endoplasmic reticulum
Temperature optimum: 30 °C (assay at)

Braun, P.E.; Snell, E.E. The biosynthesis of dihydrosphingosine in cell-free preparations of Hansenula ciferri (1967), Proc. Natl. Acad. Sci. USA, 58, 298-303.
Organisms: Wickerhamomyces ciferrii
Substrates and products: palmitoyl-CoA + L-serine -> CoA + 3-dehydro-D-sphinganine + CO2
Cofactors: pyridoxal 5'-phosphate (a pyridoxal phosphate protein)

Holleran, W.M.; Williams, M.L.; Gao, W.N.; Elias, P.M. Serine-palmitoyl transferase activity in cultured human keratinocytes (1990), J. Lipid Res., 31, 1655-1661.
Organisms: Homo sapiens
Natural substrates and products: palmitoyl-CoA + L-serine -> CoA + 3-dehydro-D-sphinganine + CO2 (rate-limiting enzyme in synthesis of sphingolipids)
Substrates and products: increasing the acyl-CoA chain length above C16 by 1 or 2 carbons is less detrimental to activity than similar decrements in chain length; palmitoyl-CoA + L-serine -> CoA + 3-dehydro-D-sphinganine + CO2 (palmitoyl-CoA is used in preference to other saturated or unsaturated acyl-CoA substrates)
Inhibitors (-): beta-chloro-L-alanine; L-Cycloserine
KM: 0.4 mM for L-serine
Specific activity: 0.00027 µmol/min/mg
Localisation: microsome
Source tissue: keratinocyte (neonatal)
pH optimum: 8.2

Buede, R.; Rinker-Schaffer, C.; Pinto, W.J.; Lester, R.L.; Dickinson, R.C. Cloning and characterization of LCB1, a Saccharomyces gene required for biosynthesis of the long-chain base component of sphingolipids [published erratum appears in J Bacteriol 1993 Feb;175(3):919] (1991), J. Bacteriol., 173, 4325-4332.
Organisms: Saccharomyces cerevisiae
Substrates and products: palmitoyl-CoA + L-serine -> CoA + 3-dehydro-D-sphinganine + CO2

Lev, M.; Milford, A.F. The 3-ketodihydrosphingosine synthetase of Bacteroides melaninogenicus: partial purification and properties (1981), Arch. Biochem. Biophys., 212, 424-431.
Organisms: Prevotella melaninogenica
Substrates and products: palmitoyl-CoA + L-serine -> CoA + 3-dehydro-D-sphinganine + CO2

Merrill, A.H.; Williams, R.D. Utilization of different fatty acyl-CoA thioesters by serine palmitoyltransferase from rat brain (1984), J. Lipid Res., 25, 185-188.
Organisms: Rattus norvegicus
Natural substrates and products: palmitoyl-CoA + L-serine -> CoA + 3-dehydro-D-sphinganine + CO2 (first step of biosynthesis of sphingolipid bases)
Substrates and products: specificity; palmitoyl-CoA + L-serine -> CoA + 3-dehydro-D-sphinganine + CO2 (palmitoyl-CoA is the preferred substrate); palmitoyl-CoA + L-serine -> CoA + 3-dehydro-D-sphinganine + CO2 (activities are greatest with palmitoyl-CoA and palmitelaidoyl-CoA, followed by fully saturated homologs, activity considerably diminishes as the alkyl-chain length increases or decreases, or with the presence of a cis-double bond)
Localisation: microsome
Source tissue: brain
pH optimum: 8.3 (assay at)
Temperature optimum: 25 °C (assay at)

Williams, R.D.; Wang, E.; Merrill, A.H. Enzymology of long-chain base synthesis by liver: characterization of serine palmitoyltransferase in rat liver microsomes (1984), Arch. Biochem. Biophys., 228, 282-291.
Organisms: Rattus norvegicus
Natural substrates and products: palmitoyl-CoA + L-serine => CoA + 3-dehydro-D-sphinganine + CO2 (first step of biosynthesis of sphingolipid bases)
Substrates and products: specificity; palmitoyl-CoA + L-serine => CoA + 3-dehydro-D-sphinganine + CO2 (palmitoyl-CoA is the preferred substrate)
Cofactors: pyridoxal 5'-phosphate (stimulates)
Metals and ions: NaCl, LiCl, MgCl2, MnCl2 have no effect on activity
Activators (+): dithiothreitol (required for enzyme activity)
Inhibitors (-): palmitoyl-CoA (0.5-1.0 mM, substrate inhibition)
KM: 0.67 mM for L-serine
Specific activity: 0.000063 µmol/min/mg
Localisation: microsome
Source tissue: liver
Post-translational modification: carrier lipid during extraction required for activity
pH optimum: 8
pH range: 6.7-8.6 (about 50% of activity maximum at pH 6.7 and pH 8.6)
Temperature optimum: 50 °C
Thermal stability: 37 °C (30 min, stable); 50 °C (above, precipitation of enzyme)

Medlock, K.A.; Merrill, A.H. Inhibition of serine palmitoyltransferase in vitro and long-chain base biosynthesis in intact Chinese hamster ovary cells by beta-chloroalanine (1988), Biochemistry, 27, 7079-7084.
Organisms: Cricetulus griseus, Rattus norvegicus
Natural substrates and products: palmitoyl-CoA + L-serine -> CoA + 3-dehydro-D-sphinganine + CO2 (first step of biosynthesis of sphingolipid bases) [Cricetulus griseus, Rattus norvegicus]
Substrates and products: palmitoyl-CoA + L-serine -> CoA + 3-dehydro-D-sphinganine + CO2 [Cricetulus griseus, Rattus norvegicus]
Cofactors: pyridoxal 5'-phosphate [Cricetulus griseus, Rattus norvegicus]
Inhibitors (-): beta-chloro-L-alanine (in vivo, time dependent) [Cricetulus griseus]; beta-chloro-L-alanine (rapid, irreversible and time dependent inhibition at the active site; stereospecific, no inhibition by beta-chloro-D-alanine; suicide substrate) [Rattus norvegicus]
Localisation: microsome [Rattus norvegicus]
Source tissue: liver [Rattus norvegicus]; ovary (cell culture) [Cricetulus griseus]

Weiss, B.; Stoffel, W. Human and murine serine-palmitoyl-CoA transferase. Cloning, expression and characterization of the key enzyme in sphingolipid synthesis (1997), Eur. J. Biochem., 249, 239-247.
Organisms: Homo sapiens, Mus musculus
Natural substrates and products: palmitoyl-CoA + L-serine -> CoA + 3-dehydro-D-sphinganine + CO2 (first step of biosynthesis of sphingolipid bases) [Mus musculus, Homo sapiens]
Substrates and products: palmitoyl-CoA + L-serine -> CoA + 3-dehydro-D-sphinganine + CO2 [Mus musculus, Homo sapiens]
Cofactors: pyridoxal 5'-phosphate [Mus musculus, Homo sapiens]
Inhibitors (-): beta-chloro-L-alanine [Homo sapiens, Mus musculus]; L-Cycloserine [Homo sapiens, Mus musculus]; lipoxamycin [Homo sapiens, Mus musculus]; myriocin [Homo sapiens, Mus musculus]
Specific activity: 0.000018 µmol/min/mg (HEK cell extract) [Homo sapiens]; 0.000044 µmol/min/mg (HEK cells transfected with mLCB2, crude extract) [Mus musculus, Homo sapiens]
Source tissue: kidney [Mus musculus]; kidney (human embryonic kidney cell line HEK 293) [Homo sapiens]; lung [Mus musculus]
Post-translational modification: no glycoprotein [Mus musculus]
Cloning: expression of mLCB1 and LCB2 as glutathione-S-transferase fusion protein in Escherichia coli DH5alpha [Mus musculus]; hLCB1 and hLCB2 [Homo sapiens]; in vitro transcription and translation of mLCB2 [Mus musculus]; overexpression of mLCB1 and mLCB2 in human embryonic kidney cells, independently and in coexpression with mLCB1 [Mus musculus]

Garnepudi, V.R.; Zhao, C.; Beeler, T.; Dunn, T. Serine palmitoyltransferase (scs1/lcb2) mutants have elevated copy number of the L-A dsRNA virus (1997), Yeast, 13, 299-304.
Organisms: Saccharomyces cerevisiae
Natural substrates and products: palmitoyl-CoA + L-serine -> CoA + 3-dehydro-D-sphinganine + CO2
Localisation: microsome (microsome isolation from mutant strains)
Variants: natural mutant strains: SCS1/LCB2 knock-out mutant, scs1-1 mutant shows reduced activity, scs1-2 mutant is temperature-sensitive, but shows normal enzyme activity
Subunits: x * 90000, SDS-PAGE
Molecular weight: 90000 Da (x * 90000, SDS-PAGE)

Lynch, D.V.; Fairfield, S.R. Sphingolipid long-chain base synthesis in plants. Characterization of serine palmitoyltransferase activity in squash fruit microsomes (1993), Plant Physiol., 103, 1421-1429.
Organisms: Cucurbita pepo
Natural substrates and products: palmitoyl-CoA + L-serine => CoA + 3-dehydro-D-sphinganine + CO2
Substrates and products: palmitoyl-CoA + L-serine => CoA + 3-dehydro-D-sphinganine + CO2 (palmitoyl-CoA is the preferred substrate); palmitoyl-CoA + L-serine => CoA + 3-dehydro-D-sphinganine + CO2 (optimal palmitoyl-CoA concentration is 0.2 mM); palmitoyl-CoA + L-serine => CoA + 3-dehydro-D-sphinganine + CO2 (palmitoyl-CoA is used in preference to other saturated or unsaturated acyl-CoA substrates)
Cofactors: pyridoxal 5'-phosphate (stimulates)
Activators (+): dithiothreitol (required for enzyme activity); EDTA (required for enzyme activity)
Inhibitors (-): beta-chloro-L-alanine (mechanism-based inhibition); L-Cycloserine (mechanism-based inhibition)
KM: 1.8 mM for L-serine
Specific activity: 0.057-0.084 µmol/min/mg
Localisation: endoplasmic reticulum; microsome
Source tissue: fruit (age-dependent amount of enzyme activity)
pH optimum: 7.6
Temperature optimum: 36-40 °C

Van Echten-Deckert, G.; Zschoche, A.; Bar, T.; Schmidt, R.R.; Raths, A.; Heinemann, T.; Sandhoff, K. cis-4-Methylsphingosine decreases sphingolipid biosynthesis by specifically interfering with serine palmitoyltransferase activity in primary cultured neurons (1997), J. Biol. Chem., 272, 15825-15833.
Organisms: Mus musculus
Substrates and products: palmitoyl-CoA + L-serine -> CoA + 3-dehydro-D-sphinganine + CO2
Inhibitors (-): cis-4-methylsphingosine (time- and concentration-dependent, causes drastic morphological changes of the cells in vivo); cis-5-methylsphingosine (weak inhibition); cis-sphingosine (weak inhibition); trans-4-methylsphingosine; trans-5-methylsphingosine (weak inhibition)
Source tissue: cerebellum (granule cells, neuronal cells)
pH optimum: 7.4 (assay at)
Temperature optimum: 37 °C (assay at)

Hanada, K.; Nishijima, M.; Fujita, T.; Kobayashi, S. Specificity of inhibitors of serine palmitoyltransferase (SPT), a key enzyme in sphingolipid biosynthesis, in intact cells. A novel evaluation system using an SPT-defective mammalian cell mutant (2000), Biochem. Pharmacol., 59, 1211-1216.
Organisms: Cricetulus griseus
Natural substrates and products: palmitoyl-CoA + L-serine -> CoA + 3-dehydro-D-sphinganine + CO2
Inhibitors (-): beta-chloro-L-alanine (cytotoxic, irreversible); L-Cycloserine (cytotoxic, irreversible); myriocin (i.e. sphingofungin B; strong inhibition, reversible by sphingosine); thermozymocidin (i.e. ISP-1; strong inhibition, reversible by sphingosine)
Source tissue: ovary (cell culture)

Gable, K.; Slife, H.; Bacikova, D.; Monaghan, E.; Dunn, T.M. Tsc3p is an 80-amino acid protein associated with serine palmitoyltransferase and required for optimal enzyme activity (2000), J. Biol. Chem., 275, 7597-7603.
Organisms: Saccharomyces cerevisiae
Natural substrates and products: palmitoyl-CoA + L-serine => CoA + 3-dehydro-D-sphinganine + CO2
Specific activity: activity in wild-type and tsc3 mutants
Localisation: microsome (membrane associated)
Variants: tsc3 mutants show reduced enzyme activity, tsc3 is not required for expression, stability and membrane association of Lcb1p and Lcbp2
Subunits: Lcbp1 and Lcp2 are 2 subunits of the enzyme, tightly associated and not stable independently, tsc3 protein is loosely associated to them
pH optimum: 8.3 (assay at)
Temperature optimum: 37 °C (assay at)
Cloning: gene tsc3

Ikushiro, H.; Hayashi, H.; Kagamiyama, H. A water-soluble homodimeric serine palmitoyltransferase from Sphingomonas paucimobilis EY2395T strain: purification, characterization, cloning, and overproduction (2001), J. Biol. Chem., 276, 18249-18256.
Organisms: Sphingomonas paucimobilis, Sphingomonas paucimobilis EY2395
Reaction and mechanism: palmitoyl-CoA + L-serine = CoA + 3-dehydro-D-sphinganine + CO2 (ordered bi-bi mechanism) [Sphingomonas paucimobilis]
Substrates and products: arachidoyl-CoA + L-serine -> CoA + 2-amino-1-hydroxydocosan-3-one + CO2 (37% activity compared to that with palmitoyl-CoA) [Sphingomonas paucimobilis]; elaidoyl-CoA + L-serine -> CoA + 2-amino-1-hydroxy-trans-11-eicosen-3-one + CO2 (39% activity compared to that with palmitoyl-CoA) [Sphingomonas paucimobilis]; lauroyl-CoA + L-serine -> CoA + 2-amino-1-hydroxytetradecan-3-one + CO2 (18% activity compared to that with palmitoyl-CoA) [Sphingomonas paucimobilis]; myristoleoyl-CoA + L-serine -> CoA + 2-amino-1-hydroxy-cis-11-hexadecen-3-one + CO2 (46% activity compared to that with palmitoyl-CoA) [Sphingomonas paucimobilis]; myristoyl-CoA + L-serine -> CoA + 2-amino-1-hydroxyhexadecan-3-one + CO2 (75% activity compared to that with palmitoyl-CoA) [Sphingomonas paucimobilis, Sphingomonas paucimobilis EY2395]; n-heptadecanoyl-CoA + L-serine -> CoA + 2-amino-1-hydroxynonadecan-3-one + CO2 (75% activity compared to that with palmitoyl-CoA) [Sphingomonas paucimobilis, Sphingomonas paucimobilis EY2395]; oleoyl-CoA + L-serine -> CoA + 2-amino-1-hydroxy-11-cis-eicosen-3-one + CO2 (57% activity compared to that with palmitoyl-CoA) [Sphingomonas paucimobilis]; palmitoleoyl-CoA + L-serine -> CoA + 2-amino-1-hydroxy-cis-11-octadecen-3-one + CO2 (80% activity compared to that with palmitoyl-CoA) [Sphingomonas paucimobilis, Sphingomonas paucimobilis EY2395]; palmitoyl-CoA + L-serine -> CoA + 3-dehydro-D-sphinganine + CO2 (palmitoyl-CoA is the preferred substrate) [Sphingomonas paucimobilis, Sphingomonas paucimobilis EY2395]; palmitoyl-CoA + L-serine -> CoA + 3-dehydro-D-sphinganine + CO2 (no other amino acids can substitute for serine) [Sphingomonas paucimobilis, Sphingomonas paucimobilis EY2395]; stearoyl-CoA + L-serine -> CoA + 2-amino-1-hydroxyeicosan-3-one + CO2 (51% activity compared to that with palmitoyl-CoA) [Sphingomonas paucimobilis]
Cofactors: pyridoxal 5'-phosphate (bound to epsilon-amino group of a lysine residue in the active site) [Sphingomonas paucimobilis]
Inhibitors (-): 3-hydroxypropionate (competitive to L-serine) [Sphingomonas paucimobilis]; alpha-methyl-DL-serine (competitive to L-serine) [Sphingomonas paucimobilis]; cysteine (competitive to L-serine) [Sphingomonas paucimobilis]; not inhibited by halide ions [Sphingomonas paucimobilis]; O-phosphoserine (competitive to L-serine) [Sphingomonas paucimobilis]; palmitoyl-CoA (no inhibition at concentrations up to 10 mM) [Sphingomonas paucimobilis]; serine methylester (competitive to L-serine) [Sphingomonas paucimobilis]; threonine (competitive to L-serine) [Sphingomonas paucimobilis]
KM: 0.87 mM for palmitoyl-CoA (native and recombinant enzyme) [Sphingomonas paucimobilis]; 4.2 mM for L-serine (native enzyme) [Sphingomonas paucimobilis]; 10.6 mM for L-serine (recombinant enzyme) [Sphingomonas paucimobilis]
kcat: 0.0388 s-1 for palmitoyl-CoA [Sphingomonas paucimobilis]; 0.0503 s-1 for palmitoyl-CoA (recombinant enzyme) [Sphingomonas paucimobilis]
Specific activity: 0.7 µmol/min/mg (purified enzyme) [Sphingomonas paucimobilis]
Localisation: cytosol [Sphingomonas paucimobilis]
Subunits: dimer (2 * 50000, SDS-PAGE) [Sphingomonas paucimobilis]; dimer (2 * 44916, electrospray mass spectrometry) [Sphingomonas paucimobilis]
Molecular weight: amino acid sequence determination [Sphingomonas paucimobilis]; 44916 Da (2 * 44916, electrospray mass spectrometry) [Sphingomonas paucimobilis]; 50000 Da (2 * 50000, SDS-PAGE) [Sphingomonas paucimobilis]; 90000 Da (gel filtration) [Sphingomonas paucimobilis]
pH optimum: 7.5-8 [Sphingomonas paucimobilis]
Temperature optimum: 37 °C (assay at) [Sphingomonas paucimobilis]
Storage: 4°C, Tris-HCl 20 mM, in sterile capped vials, 2 months without loss of activity [Sphingomonas paucimobilis]
Cloning: overexpression in Escherichia coli BL21 (DE3) pLysS, DNA sequence determination [Sphingomonas paucimobilis]
Application: analysis (useful as a model to elucidate the reaction mechanism) [Sphingomonas paucimobilis]

Perry, D.K.; Carton, J.; Shah, A.K.; Meredith, F.; Uhlinger, D.J.; Hannun, Y.A. Serine palmitoyltransferase regulates de novo ceramide generation during etoposide-induced apoptosis (2000), J. Biol. Chem., 275, 9078-9084.
Organisms: Homo sapiens
Natural substrates and products: palmitoyl-CoA + L-serine => CoA + 3-dehydro-D-sphinganine + CO2; palmitoyl-CoA + L-serine -> CoA + 3-dehydro-D-sphinganine + CO2 (first step of biosynthesis of sphingolipid bases); palmitoyl-CoA + L-serine -> CoA + 3-dehydro-D-sphinganine + CO2 (rate-limiting enzyme in synthesis of sphingolipids); palmitoyl-CoA + L-serine -> CoA + 3-dehydro-D-sphinganine + CO2 (initial step of de novo ceramide biosynthesis)
Substrates and products: palmitoyl-CoA + L-serine -> CoA + 3-dehydro-D-sphinganine + CO2
Activators (+): etoposide; etoposide (activates enzyme activity, but decreases mRNA level, time-dependent)
Inhibitors (-): time-dependent degradation of enzyme mRNA by etoposide, activation of enzyme activity on protein level, time-dependent; time-dependent degradation of enzyme mRNA by etoposide, activation of enzyme activity on protein level, time-dependent
Source tissue: cell culture (leukemia Molt-4 cells)
pH optimum: 8.3 (assay at)
Temperature optimum: 37 °C (assay at)
Cloning: RT-PCR from mRNA of Molt-4 cells

Perry, D.K. Serine palmitoyltransferase: role in apoptotic de novo ceramide synthesis and other stress responses (2002), Biochim. Biophys. Acta, 1585, 146-152.
Organisms: Homo sapiens, Mus musculus, Saccharomyces cerevisiae
Reaction and mechanism: palmitoyl-CoA + L-serine = CoA + 3-dehydro-D-sphinganine + CO2 (mechanism) [Homo sapiens, Saccharomyces cerevisiae]
Natural substrates and products: palmitoyl-CoA + L-serine -> CoA + 3-dehydro-D-sphinganine + CO2 (involved in cellular stress response) [Homo sapiens, Saccharomyces cerevisiae]; palmitoyl-CoA + L-serine -> CoA + 3-dehydro-D-sphinganine + CO2 (first step of biosynthesis of sphingolipid bases) [Mus musculus, Homo sapiens, Saccharomyces cerevisiae]; palmitoyl-CoA + L-serine -> CoA + 3-dehydro-D-sphinganine + CO2 (rate-limiting enzyme in synthesis of sphingolipids) [Homo sapiens, Saccharomyces cerevisiae]; palmitoyl-CoA + L-serine -> CoA + 3-dehydro-D-sphinganine + CO2 (initial step of de novo ceramide biosynthesis) [Homo sapiens, Saccharomyces cerevisiae]
Substrates and products: palmitoyl-CoA + L-serine -> CoA + 3-dehydro-D-sphinganine + CO2 [Mus musculus, Homo sapiens, Saccharomyces cerevisiae]
Cofactors: pyridoxal 5'-phosphate [Mus musculus]; pyridoxal 5'-phosphate (required for activity) [Homo sapiens, Saccharomyces cerevisiae]
Activators (+): etoposide (enhanced activity due to chemotherapy with epotoside as therapeutic agent in Molt-4 leukemic cells) [Homo sapiens]; fenretinide (up-regulates enzyme activity in neuroblastoma cells) [Homo sapiens]; enzyme activity is enhanced under stress and in apoptosis, e.g. in pancreatic cells in a model for diabetes, in case of angiotensin II type receptor occupancy [Mus musculus, Homo sapiens]; retinoic acid (up-regulates enzyme activity in embryonic carcinoma cell ine PCC7-Mz1) [Mus musculus]
Inhibitors (-): beta-chloro-L-alanine [Homo sapiens, Mus musculus, Saccharomyces cerevisiae]; L-Cycloserine [Homo sapiens, Mus musculus, Saccharomyces cerevisiae]; myriocin [Homo sapiens, Mus musculus, Saccharomyces cerevisiae]
Localisation: endoplasmic reticulum (cytosolic side of the membrane) [Homo sapiens, Saccharomyces cerevisiae]; microsome [Homo sapiens, Saccharomyces cerevisiae]
Source tissue: carcinoma cell (embryonic cell line PCC7-Mz1) [Mus musculus]; cell culture (neuroblastoma cell line) [Homo sapiens]; cell culture (leukemia Molt-4 cells) [Homo sapiens]; keratinocyte [Homo sapiens]; pancreas (beta-cells) [Homo sapiens]
Variants: C133V (reduced activity) [Homo sapiens]; C133Y (reduced activity) [Homo sapiens]; V144D (reduced activity) [Homo sapiens]
Subunits: lcb1 and lcb2 are 2 subunits, both necessary for enzyme activity, complexed in ratio 1:1 [Saccharomyces cerevisiae]
Cloning: genes LCB1 and LCB2, overexpression [Saccharomyces cerevisiae]

Ikushiro, H.; Hayashi, H.; Kagamiyama, H. Bacterial serine palmitoyltransferase: a water-soluble homodimeric prototype of the eukaryotic enzyme (2003), Biochim. Biophys. Acta, 1647, 116-120.
Organisms: Sphingomonas paucimobilis
Reaction and mechanism: palmitoyl-CoA + L-serine = CoA + 3-dehydro-D-sphinganine + CO2 (formation of the external aldimine intermediate)
Natural substrates and products: palmitoyl-CoA + L-serine -> CoA + 3-dehydro-D-sphinganine + CO2 (rate-limiting enzyme in synthesis of sphingolipids)
Substrates and products: palmitoyl-CoA + L-serine -> CoA + 3-dehydro-D-sphinganine + CO2
Cofactors: pyridoxal 5'-phosphate
Localisation: cytosol
Subunits: dimer (2 * 50000, SDS-PAGE); dimer (2 * 45041, DNA sequence determination)
Molecular weight: 45041 Da (2 * 45041, DNA sequence determination); 50000 Da (2 * 50000, SDS-PAGE); 90000 Da (gel filtration)
Cloning: overexpression in Escherichia coli BL21 (DE3) pLysS, DNA sequence determination
Purification: native and recombinant from E. coli, LCB1 and LCB2 co-immunoprecipitate
Application: analysis (useful as a model to elucidate the reaction mechanism)

Yasuda, S.; Nishijima, M.; Hanada, K. Localization, topology, and function of the LCB1 subunit of serine palmitoyltransferase in mammalian cells (2003), J. Biol. Chem., 278, 4176-4183.
Organisms: Cricetulus griseus
Localisation: endoplasmic reticulum (the N-terminal is orientated to the lumenal side, the C-terminal is orienated to the cytosolic side)
Source tissue: ovary (cell culture)
Variants: deficient mutant strain LY-B lacks LCB1 and has reduced content in LCB2, the latter is restored upon recombinant expression of LCB2
Cloning: expression of FLAG-tagged LCB1 in the deficient mutant LY-B, overproduction of LCB2 requires co-overproduction of LCB1

Batheja, A.D.; Uhlinger, D.J.; Carton, J.M.; Ho, G.; D'Andrea, M.R. Characterization of serine palmitoyltransferase in normal human tissues (2003), J. Histochem. Cytochem., 51, 687-696.
Organisms: Homo sapiens
Localisation: cytosol (neuronal cytoplasm); microsome (recombinant from HEK 293 cells)
Source tissue: cerebellum (Purkinje cells); cerebral cortex; endothelium (vascular); epithelium (except for ovarian epithelium); macrophage (mucosal from colon, lung, prostate, stomach, thyroid, uterus, vascular tissue); not in neuronal cells like astrocytes, microglia, and oligodendritic cells, not in skin and heart; neuron (pyramidal, cytoplasm); smooth muscle
Cloning: expression in HEK 293 cells

Lightle, S.; Tosheva, R.; Lee, A.; Queen-Baker, J.; Boyanovsky, B.; Shedlofsky, S.; Nikolova-Karakashian, M. Elevation of ceramide in serum lipoproteins during acute phase response in humans and mice: role of serine-palmitoyl transferase (2003), Arch. Biochem. Biophys., 419, 120-128.
Organisms: Homo sapiens, Mus musculus
Natural substrates and products: elevation of ceramide in serum lipoproteins during acute phase response to inflammation is accompanied by activation of serine-palmitoyl transferase in liver [Mus musculus, Homo sapiens]
Localisation: microsome [Mus musculus, Homo sapiens]
Source tissue: liver (elevation of ceramide in serum lipoproteins during acute phase response to inflammation is accompanied by activation of serine-palmitoyl transferase in liver) [Mus musculus, Homo sapiens]

Ikushiro, H.; Hayashi, H.; Kagamiyama, H. Reactions of serine palmitoyltransferase with serine and molecular mechanisms of the actions of serine derivatives as inhibitors (2004), Biochemistry, 43, 1082-1092.
Organisms: Sphingomonas paucimobilis, Sphingomonas paucimobilis EY2395
Cofactors: pyridoxal 5'-phosphate [Sphingomonas paucimobilis]
Inhibitors (-): beta-chloro-L-alanine (irreversible) [Sphingomonas paucimobilis]; L-Cycloserine (irreversible) [Sphingomonas paucimobilis]; myriocin [Sphingomonas paucimobilis]; sphingofungin B [Sphingomonas paucimobilis]
Cloning: expression in Escherichia coli [Sphingomonas paucimobilis]

Yamaji-Hasegawa, A.; Takahashi, A.; Tetsuka, Y.; Senoh, Y.; Kobayashi, T. Fungal metabolite sulfamisterin suppresses sphingolipid synthesis through inhibition of serine palmitoyltransferase (2005), Biochemistry, 44, 268-277.
Organisms: Cricetulus griseus
Natural substrates and products: palmitoyl-CoA + L-serine -> CoA + 3-dehydro-D-sphinganine + CO2 (key enzyme of sphingolipid metabolism)
Inhibitors (-): (2S,3R)-2-amino-12-hydroxy-2-hydroxymethyl-3-sulfooxy-octadecanoic acid (IC50: 5.4 nM); (2S,3R)-2-amino-12-[(Z)-hydroxyimino]-2-hydroxymethyl-3-sulfooxy-octadecanoic acid (IC50: 30 nM); (2S,3R)-2-amino-3,12-dihydroxy-2-hydroxymethyl-octadecanoic acid (IC50: 3.2 nM); (2S,3R)-2-amino-3-hydroxy-2-hydroxymethyl-12-oxo-octadecanoic acid (IC50: 3.5 nM); (2S,3R)-2-amino-3-hydroxy-2-hydroxymethyl-12-oxo-octadecanoic acid methyl ester (IC50: 17 nM); myriocin; sulfamisterin (antibiotic derived from Pycnidiella sp., IC50: 3 nM)
IC50: 0.000003 mM for sulfamisterin (antibiotic derived from Pycnidiella sp., IC50: 3 nM); 0.0000032 mM for (2S,3R)-2-amino-3,12-dihydroxy-2-hydroxymethyl-octadecanoic acid (IC50: 3.2 nM); 0.0000035 mM for (2S,3R)-2-amino-3-hydroxy-2-hydroxymethyl-12-oxo-octadecanoic acid (IC50: 3.5 nM); 0.0000054 mM for (2S,3R)-2-amino-12-hydroxy-2-hydroxymethyl-3-sulfooxy-octadecanoic acid (IC50: 5.4 nM); 0.000017 mM for (2S,3R)-2-amino-3-hydroxy-2-hydroxymethyl-12-oxo-octadecanoic acid methyl ester (IC50: 17 nM); 0.00003 mM for (2S,3R)-2-amino-12-[(Z)-hydroxyimino]-2-hydroxymethyl-3-sulfooxy-octadecanoic acid (IC50: 30 nM)
Source tissue: CHO cell

Dedov, V.N.; Dedova, I.V.; Merrill, A.H., Jr.; Nicholson, G.A. Activity of partially inhibited serine palmitoyltransferase is sufficient for normal sphingolipid metabolism and viability of HSN1 patient cells (2004), Biochim. Biophys. Acta, 1688, 168-175.
Organisms: Homo sapiens
Natural substrates and products: 44% reduction of SPT activity in patiens with hereditary sensory neuropathy type I with mutation T399G in the SPTLC1 gene. However the decrease in SPT activity has no effect on de novo sphingolipid biosynthesis, cellular sphingolipid content, cell proliferation and death. Despite the inhibition of mutant allele, the activity of nonmutant allele of SPT may be sufficient for adequate sphingolipid biosynthesis and cell viability. The neurodegeneration in HSN1 is likely to be caused by subtler and rather long-term effects of these mutations such as loss of a cell-type selective facet of sphingolipid metabolism and/or function, or perhaps accumulation of toxic species, including abnormal proteins
Source tissue: lymphocyte (from patients with hereditary sensory neuropathy type I)

Han, G.; Gable, K.; Yan, L.; Natarajan, M.; Krishnamurthy, J.; Gupta, S.D.; Borovitskaya, A.; Harmon, J.M.; Dunn, T.M. The topology of the Lcb1p subunit of yeast serine palmitoyltransferase (2004), J. Biol. Chem., 279, 53707-53716.
Organisms: Saccharomyces cerevisiae
Localisation: cytosol (the Lcb1p and Lcb2p subunits of the SPT heterodimer may interact in the cytosol, as well as within the membrane and/or the lumen of the endoplasmic reticulum); endoplasmic reticulum (lumen, the Lcb1p and Lcb2p subunits of the SPT heterodimer may interact in the cytosol, as well as within the membrane and/or the lumen of the endoplasmic reticulum); membrane (the Lcb1p and Lcb2p subunits of the SPT heterodimer may interact in the cytosol, as well as within the membrane and/or the lumen of the endoplasmic reticulum)
Subunits: dimer (1 * Lcb1p + 1 * Lcb2p)

Enzyme: EC 2.3.1.50: serine C-palmitoyltransferase.
Synonyms: 3-oxosphinganine synthetase, acyl-CoA:serine C-2 acyltransferase decarboxylating, LCB1, More, palmitoyltransferase, serine, serine palmitoyl transferase, serine palmitoyltransferase, serine palmitoyltransferase 1, serine palmitoyltransferase a, serine-palmitoyl transferase, serine-palmitoyltransferase, SPT
BRENDA pathways: ceramide biosynthesis
KEGG pathways: Sphingolipid metabolism
MetaCyc pathways: ceramide de novo biosynthesis; sphingolipid biosynthesis (plants); sphingolipid biosynthesis (yeast)
Weiss 1997, Protein: gene hLCB1 and hLCB2 [Homo sapiens]; gene mLCB2 [Mus musculus]
Garnepudi 1997, Protein: gene LCB1/SCS1
Garnepudi 1997, Names used: the amount of enzyme activity in microsomes is inversely correlated with the amount of the major coat Gag protein of the L-A dsRNA virus particles
Lynch 1993, Protein: cv. early profilic straightneck
Hanada 2000, Protein: genetically corrected revertant strain LY-B/cLCB1 of deficient mutant LY-B; mutant defective strain LY-B
Gable 2000, Protein: genes LCB1/TSC2, LCB2/TSC1, TSC3
Perry 2000, Protein: SPTLC1 (O15269), SPTLC2 (O15270) (SPTLC1 (O15269): gene hLCB1; SPTLC2 (O15270): gene hLCB2)
Perry 2002, Protein: lcb1 and lcb2 [Saccharomyces cerevisiae]
Ikushiro 2003, Protein: spt (Q93UV0)
Yasuda 2003, Protein: mutant defective strain LY-B
Batheja 2003, Protein: SPTLC1 (O15269), SPTLC2 (O15270) (SPTLC1 (O15269): human SPT1; SPTLC2 (O15270): human SPT2)
Lightle 2003, Names used: serine-palmitoyl transferase [Mus musculus, Homo sapiens]
Ikushiro 2004, Protein: EY2395 [Sphingomonas paucimobilis, Sphingomonas paucimobilis EY2395]
Ikushiro 2004, Names used: serine palmitoyltransferase [Sphingomonas paucimobilis]; SPT [Sphingomonas paucimobilis]
Dedov 2004, Protein: patiens with hereditary sensory neuropathy type I
Dedov 2004, Names used: SPT
Han 2004, Names used: serine palmitoyltransferase; SPT